ZNF398 (Homo sapiens): relations recorded in Comparative Toxicogenomics Database

ZNF398 is affected by N(alpha)-methyl-L-tryptophan [PMID 31054353]; benzo[a]pyrene [PMID 27901495, 30157460]; copper(II) sulfate [PMID 19549813]; doxorubicin [PMID 29803840]; formaldehyde [PMID 20655997]; hydralazine [PMID 17183730]; indometacin [PMID 16984733]; leflunomide [PMID 28988120]; methyl methanesulfonate [PMID 23649840]; methylmercury chloride [PMID 28001369]; valproic acid [PMID 17183730, 24935251, 29154799].